Sarcoglycan-sarcospan complex SG-SPN

Organism: Homo sapiens

Subunits:
Alpha-sarcoglycan (SGCA, UniProt Q16586). Component of the sarcoglycan complex, a subcomplex of the dystrophin-glycoprotein complex which forms a link between the F-actin cytoskeleton and the extracellular matrix.
Beta-sarcoglycan (SGCB, UniProt Q16585). Component of the sarcoglycan complex, a subcomplex of the dystrophin-glycoprotein complex which forms a link between the F-actin cytoskeleton and the extracellular matrix.
Delta-sarcoglycan (SGCD, UniProt Q92629). Component of the sarcoglycan complex, a subcomplex of the dystrophin-glycoprotein complex which forms a link between the F-actin cytoskeleton and the extracellular matrix.
Gamma-sarcoglycan (SGCG, UniProt Q13326). Component of the sarcoglycan complex, a subcomplex of the dystrophin-glycoprotein complex which forms a link between the F-actin cytoskeleton and the extracellular matrix.
Sarcospan (SSPN, UniProt Q14714). Component of the dystrophin-glycoprotein complex (DGC), a complex that spans the muscle plasma membrane and forms a link between the F-actin cytoskeleton and the extracellular matrix. Preferentially associates with the sarcoglycan subcomplex of the DGC.